YhcF regulon
Clostridium nexile DSM 1787, RegPrecise 3

Biological process: Multidrug resistance; Multidrug efflux
Regulator family: GntR/Others
Regulator locus tag: CLONEX_00374
Regulog: YhcF - Clostridia-3
Regulator type: Transcription factor
Size: 5 genes in 2 operons
Method: comparative genomics reconstruction; positions are relative to the first gene's start codon

Regulated operons:
- BLAHAN_01094-BLAHAN_01093. Site: ATTGTATTAACTCAATAATACATT at -44 (score 6.1). Genes: BLAHAN_01094 (CLONEX_00079): ABC-type multidrug transport system, ATPase component; BLAHAN_01093 (CLONEX_00080): ABC-type multidrug transport system, permease component.
- yhcF-yhcG-yhcI. Site: ATTGTATTATATATTTAATACAAA at -40 (score 6.5). Genes: yhcF (CLONEX_00374): Transcriptional regulator, GntR family; yhcG (CLONEX_00375): ABC-type multidrug transport system, ATPase component; yhcI (CLONEX_00376): ABC-type multidrug transport system, permease component.
